MAP3K12 (Homo sapiens): relations recorded in HumanCyc
These relations were computed from reaction records, so a cited paper may support only one of the underlying steps.

MAP3K12 catalyses a step that follows the step catalysed by OGA [PMID 11788610].